Relations of Homo sapiens EPX in HumanCyc, through Pathway Commons
These relations were computed from reaction records, so a cited paper may support only one of the underlying steps.

EPX catalyses a step that follows the step catalysed by ACOX1 [PMID 17458872]; ACOX2 [PMID 8387517]; ACOX3; AOC1 [PMID 2051998, 3111885, 8144586, 8920635, 9119395, 9131641 and 9 more]; AOC2 [PMID 4156831, 8255365, 8920635, 9653080, 9924972, 10389141 and 7 more]; AOC3 [PMID 2051998, 3111885, 4156831, 7040832, 8255365, 8920635 and 18 more]; AOX1 [PMID 43154, 6380540, 10464338, 11050152, 11306106, 14709625]; BZW1; CYBB; DAO [PMID 16616139]; DUOX1 [PMID 10464338, 15677770, 15972824]; DUOX2 [PMID 10464338, 15677770, 15972824]; ERO1A [PMID 11707280]; ERO1B [PMID 11707280]; GFER; HAO1; HAO2; IL4I1; LOX; LOXL1; LOXL2; LOXL3 [PMID 28065600]; LOXL4; MAOA [PMID 3996536, 4156831, 8255365, 8920635, 9653080, 9924972 and 8 more]; MAOB [PMID 3996536, 4156831, 8255365, 8920635, 9653080, 9924972 and 8 more].
EPX catalyses a step that follows the step catalysed by NOX1; NOX3; NOX4; NOX5; PAOX; PCYOX1; PIPOX [PMID 10642506, 10772957]; PNPO [PMID 6380540, 10464338, 12824491, 15182361]; PPOX [PMID 8771201]; QSOX1; QSOX2; RNLS [PMID 25531177]; SMOX [PMID 12141946, 12727196]; SOD1 [PMID 1332049, 2853161, 3889846, 10464338]; SOD2 [PMID 10334867]; SOD3 [PMID 16087389]; SUOX [PMID 956383]; XDH [PMID 6094556].
EPX controls consumption of hydrogen peroxide [PMID 10464338]; phenolic donor.
EPX controls production of phenolic radical donor.